Organism: Homo sapiens

Regulation collected from pathway and interaction resources:
- Signalling regulators without a cited paper, each activates [this complex]: TRAF3 [KEGG-MEDICUS]

Intercellular roles and location: intracellular

Target: AZI2+TANK+TBKBP1
Identifier: complex of A7MCY6_Q92844_Q9H6S1